Possible Homo sapiens genes, matched automatically to the figure's text: XBP1, TRAF2, ATF4, EIF2A, ATF6, IL1B

Caption: Obesity-mediated endoplasmic reticulum (ER) stress underlies cardiometabolic disorders: Obesity induces certain conditions such as hyperglyceridemia, glycemia, insulin resistance, and macrophage activation, all of which, in turn switches on several pathways culminating in ER stress, inflammation, and ultimately cardiometabolic disorders. Insulin resistance induces ER stress, which activates three branches of unfolded protein response (UPR) including ATF6, PERK, and IRE-1α. IRE-1α/TRAF2/JNK1/c-Jun pathway induces inflammation via TNF-α and IL-6, while PERK/eIF2α/IκBα pathway and ATF6 trigger NF-κB complex-mediated inflammation. Macrophage also produces IL-1β, which activates IKK and NF-κB complexes leading to inflammation. Hyperglyceridemia and glycemia induce carbotoxicity and lipotoxicity, which instigates metabolic alterations resulting in ER stress and inflammation. IRE-1α, inositol-requiring protein-1; PERK, protein kinase RNA-like ER kinase; ATF6, activating transcription factor-6; IKK, I-κb-kinase; NF-κB, nuclear factorκB; IκBα, I-κb-α; Ub, ubiquitin; eIF2α, eukaryotic initiation factor 2α; Nrf-2, nuclear factor-E2-related factor; XBP1s, X-box-binding-protein-1 spliced; TRAF2, TNF receptor-associated factor 2; JNK1, C-Jun NH2-terminal kinase 1; ATF4, activating transcription factor-4; FOXO, forkhead box O; c-Jun, a transcription factor; CHOP, C/EBP homologous protein; FA, fatty acid; Glu, glucose; GLUT4, glucose transporter type 4; DAG, diacylglycerol; O-GlcNAc, β-linked N-acetylglucosamine; AGEs, advanced glycation end-products.
Paper: Obesity cardiomyopathy: evidence, mechanisms, and therapeutic implications. Jun Ren, et al. Physiol Rev. 2021 Oct 1;101(4):1745-1807. PMC8422427, F6
Pathway figure: Obesity cardiomyopathy: evidence, mechanisms, and therapeutic implications
